Caption: Synthesis of anthraquinone-amino acid derivatives.
Paper: Novel Anthraquinone Compounds Inhibit Colon Cancer Cell Proliferation via the Reactive Oxygen Species/JNK Pathway. Yuying Li, et al. Molecules. 2020 Apr;25(7):1672. PMC7180728, S1
Pathway figure: Synthesis of anthraquinone-amino acid derivatives
